Kinetic measurements of one enzymatic reaction
Escherichia coli: 2-dehydro-3-deoxyglucarate aldolase (EC 4.1.2.20), garL (P23522). Source: Evolution of enzymatic activities in the enolase superfamily: characterization of the (D)-glucarate/galactarate catabolic pathway in Escherichia coli (PMID 9772162).
  - forward direction; cofactor Mg2+; recombinant; pH 7.5, 22 °C; concentration(Mg2+) 0.015 M, concentration(5-Dehydro-4-deoxy-D-glucarate) 0 to 0.01 M, kcat/Km(5-Dehydro-4-deoxy-D-glucarate) 4.2e+05 M^-1 s^-1, Km(5-Dehydro-4-deoxy-D-glucarate) 6.5e-05 ± 3e-06 M, kcat 27.3 ± 0.4 s^-1

Reaction: 5-Dehydro-4-deoxy-D-glucarate <-> Pyruvate + 2-Hydroxy-3-oxopropanoate (SABIO-RK)